RIT2: pathway-derived functional interactions
Reactome functional interaction network. Organism: Homo sapiens.

RIT2 acts on [activation, same complex, shared input] BRAF.
RIT2 is functionally linked, without direction, to [same complex, shared input] NGF, NTRK1.